Automatic matches of the figure's words to Homo sapiens gene names (unchecked): TGFBR1, RHOA, SMAD7, SMAD2, SMAD3, SMAD4, NOX4, SMAD5, SMAD1, SP1, SRF, PITX2, MRTFA, MRTFB, MYOCD, KLF4, MYH11, GATA6
Automatic matches of the figure's words to Mus musculus gene names (unchecked): Tgfbr1, Tgfbr2, Rhoa, Smad7, Smad2, Smad3, Smad4, Nox4, Smad5, Smad1, Sp1, Srf, Pitx2, Mrtfa, Mrtfb, Myocd, Klf4, Myh11, Actb, Gata6

Caption: Signaling pathways during SMC differentiation were compiled from literature [, , , –]. External factors (TGFβ, S1P etc) bind to their respective cell surface receptors and activate the downstream signaling pathways that translocate the transcription factors into the nucleus, which then activate the SMC markers. Solid arrows indicate the signaling to the downstream targets in the cytoplasm. Dotted arrows indicate nuclear translocation. Red lines with solid circle end represent inhibition of activity of the target molecule. Normalized fold changes (NIDM/GM) for Pr/RE in hBM-MSCs were mapped onto the pathway. Red and blue font indicates significant up-regulation in hBM-MSC and hHF-MSC, respectively while red font indicates no significant response in DM in hBM-MSC and hHF-MSC, respectively. AII–Angiotensin II; S1P-Sphingosine-1-phosphate; BMP–Bone Morphogenetic Protein; BMPRII–Bone morphogenetic protein receptor II; TGFβ–Transforming Growth Factor β; TGFβR II–Type II Transforming Growth Factor β Receptor; FGF–Fibroblast Growth Factor; P–Phosphorylation. Gene names and descriptions are provided in .
Paper: Lentivirus Live Cell Array for Quantitative Assessment of Gene and Pathway Activation during Myogenic Differentiation of Mesenchymal Stem Cells. Janhavi Moharil, et al. PLoS One. 2015;10(10):e0141365. PMC4624764, F8
Pathway figure: Lentivirus Live Cell Array for Quantitative Assessment of Gene and Pathway Activation during Myogenic Differentiation of Mesenchymal Stem Cells
